MNXR159537: Maltohexose glycosidase

Reaction: alpha-maltohexaose (MNXM1093344) + H2O (WATER) = Maltopentose (MNXM1093345) + D-glucose (MNXM1364061)
Not balanced or not checked.
Compounds:
- alpha-maltohexaose (MNXM1093344; chebi:61953), C36H62O31, charge 0, SMILES OC[C@H]1O[C@H](O[C@H]2[C@H](O)[C@@H](O)[C@@H](O[C@H]3[C@H](O)[C@@H](O)[C@@H](O[C@H]4[C@H](O)[C@@H](O)[C@@H](O[C@H]5[C@H](O)[C@@H](O)[C@@H](O[C@H]6[C@H](O)[C@@H](O)[C@@H](O)O[C@@H]6CO)O[C@@H]5CO)O[C@@H]4CO)O[C@@H]3CO)O[C@@H]2CO)[C@H](O)[C@@H](O)[C@@H]1O
- H2O (WATER; mnx:WATER), H2O, charge 0, SMILES [H]O[H]
- Maltopentose (MNXM1093345; biggM:maltp)
- D-glucose (MNXM1364061; chebi:4167), C6H12O6, charge 0, SMILES OC[C@H]1OC(O)[C@H](O)[C@@H](O)[C@@H]1O

The same reaction in each source database:
- BiGG MALTHG (Maltohexose glycosidase): D-Glucose + Maltopentose = H2O H2O + Maltohexaose
